Reaction: Glycogen, structure 4 (glycogenin-1,6-{2[1,4-Glc], [1,4-Glc]}) + 8 D-glucose = Glycogen, structure 2 (glycogenin-1,6-{7[1,4-Glc], 4[1,4-Glc]}) + 8 H2O
Not balanced or not checked.
Compounds:
- Glycogen, structure 4 (glycogenin-1,6-{2[1,4-Glc], [1,4-Glc]}) (MNXM11716; biggM:glygn4)
- D-glucose (MNXM1364061; chebi:4167), C6H12O6, charge 0, SMILES OC[C@H]1OC(O)[C@H](O)[C@@H](O)[C@@H]1O
- Glycogen, structure 2 (glycogenin-1,6-{7[1,4-Glc], 4[1,4-Glc]}) (MNXM8681; biggM:glygn2)
- H2O (WATER; mnx:WATER), H2O, charge 0, SMILES [H]O[H]

The same reaction in each source database:
- BiGG: 8 D-Glucose + Glycogen, structure 4 (glycogenin-1,6-{2[1,4-Glc], [1,4-Glc]}) = 8 H2O H2O + Glycogen, structure 2 (glycogenin-1,6-{7[1,4-Glc], 4[1,4-Glc]})

Names: Alpha-amylase, extracellular (glygn2 -> glygn4)

Source identifiers: BiGG AMY2e
MetaNetX MNXR95833
